EC 4.2.1.51: prephenate dehydratase (BRENDA) (part 2 of 3)
Reaction: prephenate = phenylpyruvate + H2O + CO2

Ki:
- 0.0005 mM for L-Phe; Methanocaldococcus jannaschii [Kleeb 2006]
- 0.05 mM for L-phenylalanine; Corynebacterium glutamicum [Hagino 1974]
- 1.9 mM for 2,4-Dihydroxybenzoate; Salmonella enterica subsp. enterica serovar Typhimurium [Schmit 1970]
- 61.5 mM for L-phenylalanine (mutant enzyme S298I, rice PDT is a bifunctional enzyme); Oryza sativa [Yamada 2008]
- 670 mM for L-phenylalanine; Amycolatopsis methanolica [Euverink 1995]
- 7.36 mM for L-phenylalanine (wild-type, rice PDT is a bifunctional enzyme); Oryza sativa [Yamada 2008]

IC50:
- L-phenylalanine more than 0.5; Oryza sativa [Yamada 2008]
- 0.016 mM for L-phenylalanine (wild-type, rice PDT is a bifunctional enzyme); Oryza sativa [Yamada 2008]

KM:
- Km for chorismate of wild-type and mutants; Escherichia coli [Zhang 2000]
- 0.01 mM for prephenate (presence of 1 mM L-Trp); Sphingomonas paucimobilis [Krauss 1980]
- 0.015 mM for prephenate (presence of 1 mM L-Tyr); Sphingomonas paucimobilis [Krauss 1980]
- 0.017 mM for prephenate (presence of 1 mM L-Phe); Sphingomonas paucimobilis [Krauss 1980]
- 0.02 mM for prephenate (presence of L-Tyr); Pseudomonas sp. [Cerutti 1965]
- 0.022 mM for prephenate (30°C); Methanocaldococcus jannaschii [Kleeb 2006]
- 0.07 mM for prephenate (wild-type enzyme, pH 7.5, 30°C); Corynebacterium glutamicum [Hsu 2004]
- 0.08 mM for prephenate (mutant S99T, pH 7.5, 30°C); Corynebacterium glutamicum [Hsu 2004]
- 0.09 mM for prephenate (mutant S99C, pH 7.5, 30°C); Corynebacterium glutamicum [Hsu 2004]
- 0.1 mM for prephenate; Corynebacterium glutamicum [Hagino 1974]
- 0.12 mM for L-arogenate (wild-type, rice PDT is a bifunctional enzyme); Oryza sativa [Yamada 2008]
- 0.12 mM for prephenate (mutant E159A/E232A, 37°C); Escherichia coli [Zhang 2000]
- 0.13 mM for prephenate (mutant S99A, pH 7.5, 30°C); Corynebacterium glutamicum [Hsu 2004]
- 0.15 mM for prephenate (pH 8.0, 37°C); Pinus pinaster [El-Azaz 2016]
- 0.16 mM for prephenate (mutant E232A, 37°C); Escherichia coli [Zhang 2000]
- 0.17 mM for L-arogenate (mutant S298I, rice PDT is a bifunctional enzyme); Oryza sativa [Yamada 2008]
- 0.17 mM for prephenate; Pantoea agglomerans [Xia 1991]
- 0.18 mM for prephenate (mutant S99M, pH 7.5, 30°C); Corynebacterium glutamicum [Hsu 2004]
- 0.25 mM for prephenate (mutant E159A, 37°C); Escherichia coli [Zhang 2000]
- 0.29 mM for prephenate (mutant E164D, pH 7.5, 30°C); Corynebacterium glutamicum [Hsu 2004]
- 0.3 mM for prephenate (pH 8.0, 37°C, prephenate dehydratase Cmut1); Pinus pinaster [El-Azaz 2016]
- 0.33 mM for prephenate; Candida maltosa [Bode 1985]
- 0.34 mM for prephenate (pH 8.0, 37°C); Pinus pinaster [El-Azaz 2016]
- 0.46 mM for prephenate (mutant T183S, pH 7.5, 30°C); Corynebacterium glutamicum [Hsu 2004]
- 0.47-1 mM for prephenate; Escherichia coli [Davidson 1987]
- 0.5 mM for prephenate; Mycobacterium tuberculosis [Prakash 2005]
- 0.56 mM for prephenate (native P-protein, 37°C); Escherichia coli [Zhang 2000]
- 0.57 mM for prephenate (mutant T278S, 37°C); Escherichia coli [Zhang 2000]
- 0.61 mM for prephenate (mutant R184L, pH 7.5, 30°C); Corynebacterium glutamicum [Hsu 2004]
- 0.65 mM for prephenate (recombinant prephenate dehydratase domain, 37°C); Escherichia coli [Zhang 2000]
- 0.67 mM for prephenate; Cupriavidus necator [Friedrich 1976b]
- 1 mM for prephenate; Escherichia coli [Dopheide 1972]
- 1.2 mM for prephenate (absence of L-Tyr); Pseudomonas sp. [Cerutti 1965]
- 1.2 mM for prephenate (pH and temperature not specified in the publication); Methanococcus maripaludis [Porat 2004]
- 1.3 mM for phenylpyruvate (measuring the appearance of phenylpyruvate at 320 nm, performed with 1 mM prephenate in 200 mM Tris buffer); Archaeoglobus fulgidus [Lim 2009]
- 1.3 mM for prephenate (77°C, pH not specified in the publication); Archaeoglobus fulgidus [Lim 2009]
- 1.65 mM for prephenate (mutant N160A, 37°C); Escherichia coli [Zhang 2000]
- 1.73 mM for prephenate (mutant F185Y, pH 7.5, 30°C); Corynebacterium glutamicum [Hsu 2004]
- 2.09 mM for prephenate (mutant C216S, 37°C); Escherichia coli [Zhang 2000]
- 2.11 mM for prephenate (pH 8.0, 37°C, prephenate dehydratase Gmut11); Pinus pinaster [El-Azaz 2016]
- 2.15 mM for prephenate (pH 8.0, 37°C, prephenate dehydratase Gmut9); Pinus pinaster [El-Azaz 2016]
- 2.29 mM for phenylpyruvate (wild-type); Oryza sativa [Yamada 2008]
- 2.29 mM for prephenate (wild-type, rice PDT is a bifunctional enzyme); Oryza sativa [Yamada 2008]
- 2.72 mM for prephenate (pH 8.0, 37°C); Pinus pinaster [El-Azaz 2016]
- 3 mM for prephenate (above, mutant W226L, 37°C); Escherichia coli [Zhang 2000]
- 4.88 mM for phenylpyruvate (Mtr1 mutant); Oryza sativa [Yamada 2008]
- 4.88 mM for prephenate (mutant S298I, rice PDT is a bifunctional enzyme); Oryza sativa [Yamada 2008]

kcat:
- kcat for chorismate of wild-type and mutants; Escherichia coli [Zhang 2000]
- 0.01 s-1 for prephenate (mutant F185Y, pH 7.5, 30°C); Corynebacterium glutamicum [Hsu 2004]
- 0.01 s-1 for prephenate (mutant T183S, pH 7.5, 30°C); Corynebacterium glutamicum [Hsu 2004]
- 0.03 s-1 for prephenate (mutant S99A, pH 7.5, 30°C); Corynebacterium glutamicum [Hsu 2004]
- 0.031 s-1 for prephenate (pH 8.0, 37°C, prephenate dehydratase Cmut1); Pinus pinaster [El-Azaz 2016]
- 0.036 s-1 for prephenate (pH 8.0, 37°C, prephenate dehydratase Gmut11); Pinus pinaster [El-Azaz 2016]
- 0.04 s-1 for prephenate (pH 8.0, 37°C); Pinus pinaster [El-Azaz 2016]
- 0.04 s-1 for prephenate (pH 8.0, 37°C, prephenate dehydratase Gmut9); Pinus pinaster [El-Azaz 2016]
- 0.09 s-1 for prephenate (mutant S99C, pH 7.5, 30°C); Corynebacterium glutamicum [Hsu 2004]
- 0.11 s-1 for prephenate (mutant S99T, pH 7.5, 30°C); Corynebacterium glutamicum [Hsu 2004]
- 0.12 s-1 for prephenate (mutant S99M, pH 7.5, 30°C); Corynebacterium glutamicum [Hsu 2004]
- 0.12 s-1 for prephenate (wild-type enzyme, pH 7.5, 30°C); Corynebacterium glutamicum [Hsu 2004]
- 0.13 s-1 for prephenate (mutant R184L, pH 7.5, 30°C); Corynebacterium glutamicum [Hsu 2004]
- 0.21 s-1 for prephenate (mutant E164D, pH 7.5, 30°C); Corynebacterium glutamicum [Hsu 2004]
- 0.22 s-1 for prephenate (mutant N160A, 37°C); Escherichia coli [Zhang 2000]
- 0.3539 s-1 for prephenate (pH 8.0, 37°C); Pinus pinaster [El-Azaz 2016]
- 0.41 s-1 for prephenate (mutant T278S, 37°C); Escherichia coli [Zhang 2000]
- 0.7158 s-1 for prephenate (pH 8.0, 37°C); Pinus pinaster [El-Azaz 2016]
- 12.3 s-1 for prephenate (30°C); Methanocaldococcus jannaschii [Kleeb 2006]
- 20 s-1 for prephenate (mutant W226L, 37°C); Escherichia coli [Zhang 2000]
- 32 s-1 for prephenate (native P-protein, 37°C); Escherichia coli [Zhang 2000]
- 32 s-1 for prephenate (recombinant prephenate dehydratase domain, 37°C); Escherichia coli [Zhang 2000]
- 35 s-1 for prephenate (mutant C216S, 37°C); Escherichia coli [Zhang 2000]
- 40 s-1 for prephenate (mutant E232A, 37°C); Escherichia coli [Zhang 2000]
- 42 s-1 for prephenate (mutant E159A, 37°C); Escherichia coli [Zhang 2000]
- 49 s-1 for prephenate (mutant E159A/E232A, 37°C); Escherichia coli [Zhang 2000]

kcat/KM:
- 0.78 mM-1 s-1 for prephenate (77°C, pH not specified in the publication); Archaeoglobus fulgidus [Lim 2009]
- 103.3 mM-1 s-1 for prephenate (pH 8.0, 37°C, prephenate dehydratase Cmut1); Pinus pinaster [El-Azaz 2016]
- 1040.8 mM-1 s-1 for prephenate (pH 8.0, 37°C); Pinus pinaster [El-Azaz 2016]
- 14.7 mM-1 s-1 for prephenate (pH 8.0, 37°C); Pinus pinaster [El-Azaz 2016]
- 17.14 mM-1 s-1 for prephenate (pH 8.0, 37°C, prephenate dehydratase Gmut11); Pinus pinaster [El-Azaz 2016]
- 18.6 mM-1 s-1 for prephenate (pH 8.0, 37°C, prephenate dehydratase Gmut9); Pinus pinaster [El-Azaz 2016]
- 4772.1 mM-1 s-1 for prephenate (pH 8.0, 37°C); Pinus pinaster [El-Azaz 2016]

Specific activity:
- Mtr1 mutant of rice indicates accumulation of L-phenylalanine, L-trytophan, and of several phenylpropanoids, suggesting a link between the synthesis of L-phenylalanine and L-trytophan, mtr1-D mutant gene indicates point mutation in the putative allosteric regulatory region, wild-type enzyme is feedback regulated by L-phenylalanine, Mtr1 mutant has reduced feedback activity and accumulates L-phenylalanine, critical for regulating the size of the pool of L-phenylalanine in plant cells; Oryza sativa [Yamada 2008]
- comparison of prephenate dehydratase isolated from Zymomonas mobilis to those of Escherichia coli with regard to the capacity to produce L-tyrosine in Escherichia coli strains modified to increase the carbon flow to chorismate, kinetic and stoichiometric parameters determined in shake flask experiments, parameters determined from data generated in bioreactor experiments, possibility to employ feedback inhibition-insensitive enzymes for strain development as part of a metabolic engineering strategy for L-tyrosine production; Zymomonas mobilis [Chavez-Bejar 2008]
- seasonal clonal variations, and effects of stresses and leaf age on prephenate dehydratase enzyme activity in different tea samples, overview; Camellia sinensis [Sharma 2011]
- substrate specificity of the bifunctional enzyme, activity of mutant enzymes, overview; Escherichia coli [Zhang 2000]
- three-dimensional enzyme structure, oligomeric state determined, circular dichroism method and bioinformatics tools, hydrodynamic properties, analytical ultracentrifugation experiments, small angle X-ray scattering, enzyme stability shown by molecular dynamics simulations, predicted as a flat disk protein with an asymmetric shape; Mycobacterium tuberculosis [Vivan 2008]
- trifunctional enzyme containing prephenate dehydratase (PDT), also chorismate mutase (CM, 5.4.99.5), and prephenate dehydrogenase (PDHG, 1.3.1.12) acitivities; Nanoarchaeum equitans [Lim 2009]
- trifunctional enzyme containing prephenate dehydratase (PDT), also chorismate mutase (CM, 5.4.99.5), and prephenate dehydrogenase (PDHG, 1.3.1.12) acitivities, prephenate dehydratase activity spectrophotometric quantified by monitoring the appearance of phenylpyruvate at 320 nm in end-point assays; Archaeoglobus fulgidus [Lim 2009]
- 0.32 µmol/min/mg (mutant F185Y, pH 7.5, 30°C); Corynebacterium glutamicum [Hsu 2004]
- 0.39 µmol/min/mg (mutant T183S, pH 7.5, 30°C); Corynebacterium glutamicum [Hsu 2004]
- 10.2 µmol/min/mg; Bacillus subtilis [Riepl 1978]
- 169 µmol/min/mg; Escherichia coli [Davidson 1987]
- 17.5 µmol/min/mg; Bacillus subtilis [Fischer 1987]
- 18.2 µmol/min/mg (crude native cell extract); Escherichia coli [Zhang 2000]
- 18000 µmol/min/mg (strain WSH-Z06 (pAP-B03)); Escherichia coli [Zhou 2010]
- 18600 µmol/min/mg (strain WSH-Z06 (pAP-B01)); Escherichia coli [Zhou 2010]
- 2.37 µmol/min/mg (mutant S99A, pH 7.5, 30°C); Corynebacterium glutamicum [Hsu 2004]
- 24.9 µmol/min/mg; Cupriavidus necator [Friedrich 1976a]
- 28 µmol/min/mg; Escherichia coli [Davidson 1972]
- 29.4 µmol/min/mg; Pantoea agglomerans [Xia 1991]
- 3100 µmol/min/mg (strain WSH-Z06 (pAP-B)); Escherichia coli [Zhou 2010]
- 32 µmol/min/mg; Escherichia coli [Gething 1976]
- 33.3 µmol/min/mg; Amycolatopsis methanolica [Euverink 1995]
- 37.6 µmol/min/mg (purified recombinant prephenate dehydratase domain); Escherichia coli [Zhang 2000]
- 4.31 µmol/min/mg (mutant R184L, pH 7.5, 30°C); Corynebacterium glutamicum [Hsu 2004]
- 40.4 µmol/min/mg (purified recombinant mutant E159A); Escherichia coli [Zhang 2000]
- 42.9 µmol/min/mg (purified recombinant mutant E232A); Escherichia coli [Zhang 2000]
- 56.9 µmol/min/mg (purified recombinant double mutant E159A/E232A); Escherichia coli [Zhang 2000]
- 6.66 µmol/min/mg (mutant S99M, pH 7.5, 30°C); Corynebacterium glutamicum [Hsu 2004]
- 6.88 µmol/min/mg (mutant S99C, pH 7.5, 30°C); Corynebacterium glutamicum [Hsu 2004]
- 7.46 µmol/min/mg; Corynebacterium glutamicum [Bertaux 1991]
- 7.59 µmol/min/mg (mutant S99T, pH 7.5, 30°C); Corynebacterium glutamicum [Hsu 2004]
- 8.1 µmol/min/mg (mutant E164D, pH 7.5, 30°C); Corynebacterium glutamicum [Hsu 2004]
- 84.2 µmol/min/mg; Acinetobacter calcoaceticus [Ahmad 1988]
- 9.48 µmol/min/mg (wild-type enzyme, pH 7.5, 30°C); Corynebacterium glutamicum [Hsu 2004]

Function:
- a decrease in catechins content, 2-phenylethanol, and PDT activity is observed in the tea shoots infested by Exobasidium vexans over healthy shoots. Drought stress induced by withholding water for a period of 8 days causes initial increase in the contents of the catechins and 2-phenylethanol, and in PDT activity, but decreases with 3 day onwards with an increase in the severity of water stress, detailed overview; Camellia sinensis [Sharma 2011]
- evolution (all plant clades include PAC domain-containing arogenate dehydratases, suggesting that the prephenate dehydratase activity, and thus the ability to synthesize L-phenylalanine using phenylpyruvate as an intermediate, has been preserved throughout the evolution of plants. This pathway together with the arogenate pathway gives plants a broad and versatile capacity to synthesize L-phenylalanine and its derived compounds); Pinus pinaster [El-Azaz 2016]
- malfunction (use of a T326P mutation in the regulation domain of pheA (pheAfbr) for L-phenylalanine production. Overexpression of pheAfbr and/or wild-type aroF is helpful for the enhancement of the key enzymes in L-phenylalanine biosynthesis); Escherichia coli [Zhou 2010]
- metabolism (prephenate dehydratase takes part in the biosynthetic pathway of flavan-3-ols, overview); Camellia sinensis [Sharma 2011]
- metabolism (the enzyme is involved in aromatic amino acid biosynthesis); Archaeoglobus fulgidus [Lim 2009]
- metabolism (the enzyme is involved in the phenylpyruvate biosynthetic pathway); Pinus pinaster [El-Azaz 2016]
- metabolism (transgenic Arabidopsis plants expressing a truncated, feedback-insensitive chorismate mutase/prephenate dehydratase gene accumulate Phe (up to 100fold compared to control plants) and are more sensitive than wild-type plants to the Trp biosynthesis inhibitor 5-methyl-Trp. Thus Phe biosynthesis competes with Trp biosynthesis from their common precursor chorismate. A number of secondary metabolites derived from all three aromatic amino acids (Phe, Trp and Tyr) are altered in the transgenic plants, implying regulatory cross-interactions between the flux of aromatic amino acid biosynthesis from chorismate and their further metabolism into various secondary metabolites. Truncated PheA expression has a minimal effect on primary metabolism and on the Arabidopsis transcriptome. A high proportion of the feedback-insensitive chorismate mutase/prephenate dehydratase polypeptide produced by this transgene is translocated into the plastids); Escherichia coli [Tzin 2009]
- metabolism the enzyme is involved in L-phenylalanine biosynthesis pathway; Escherichia coli [Wu 2018]
- physiological function (involved in aromatic amino acid metabolism); Vitis vinifera x Vitis vinifera, Vitis vinifera x Vitis riparia [Battilana 2009]

Expression:
- the presence of aryl acids does not have a large affect on the expression of the enzyme; Methanococcus maripaludis [Porat 2004]

Localisation:
- chloroplast; Oryza sativa [Yamada 2008]
- chloroplast (targeting sequence, in vitro import assay); Oryza sativa [Yamada 2008]
- cytosol; Arabidopsis thaliana [Warpeha 2006]

Source tissue:
- callus (wild-type, and transformed callus lines expressing mtr1-D mutation, experimental system for feeding experiments with external L-phenylalanine); Oryza sativa [Yamada 2008]
- seedling (etiolated); Arabidopsis thaliana [Warpeha 2006]
- seedling (feeding experiments with external L-phenylalanine, accumulation of L-trytophan); Oryza sativa [Yamada 2008]

Variants:
- alterations of Asp76, Glu89, His115, and Arg236 do not cause significant changes in the kinetics properties; Corynebacterium glutamicum [Hsu 2004]
- expression of genes contaninig P-protein domains or subdomains, comparison of their catalytic activities and activation by phenylalanine; Escherichia coli [Zhang 1998]
- production of inhibitor-insensitive mutants; Escherichia coli [Nelms 1992]
- C216A (site-directed mutagenesis, inactive mutant); Escherichia coli [Zhang 2000]
- C216S (site-directed mutagenesis, increased activity); Escherichia coli [Zhang 2000]
- E159A (site-directed mutagenesis, 2.2fold increased activity); Escherichia coli [Zhang 2000]
- E159A/E232A (site-directed mutagenesis, 7fold increased kcat, 4.6fold decreased Km compared to the wild-type, increased activity); Escherichia coli [Zhang 2000]
- E232A (site-directed mutagenesis, 3.5fold increased activity); Escherichia coli [Zhang 2000]
- E64D (constructed by PCR-based random mutagenesis and complementation analysis, 15% reduced activity compared to the wild-type enzyme, 4.5% increased Km, 1.7fold increased kcat); Corynebacterium glutamicum [Hsu 2004]
- E64Q (constructed by PCR-based random mutagenesis and complementation analysis, inactive mutant); Corynebacterium glutamicum [Hsu 2004]
- E64S (constructed by PCR-based random mutagenesis and complementation analysis, inactive mutant); Corynebacterium glutamicum [Hsu 2004]
- E64V (constructed by PCR-based random mutagenesis and complementation analysis, inactive mutant); Corynebacterium glutamicum [Hsu 2004]
- F185L (constructed by PCR-based random mutagenesis and complementation analysis, inactive mutant); Corynebacterium glutamicum [Hsu 2004]
- F185Y (constructed by PCR-based random mutagenesis and complementation analysis, 96% reduced activity compared to the wild-type enzyme, 26% increased Km); Corynebacterium glutamicum [Hsu 2004]
- H209A (site-directed mutagenesis, highly reduced activity); Escherichia coli [Zhang 2000]
- N160A (site-directed mutagenesis, 500fold decreased activity); Escherichia coli [Zhang 2000]
- N160D (site-directed mutagenesis, highly reduced activity); Escherichia coli [Zhang 2000]
- Q215A (site-directed mutagenesis, 500fold decreased activity); Escherichia coli [Zhang 2000]
- R184L (constructed by PCR-based random mutagenesis and complementation analysis, 50% reduced activity compared to the wild-type enzyme); Corynebacterium glutamicum [Hsu 2004]
- S208A (site-directed mutagenesis, 100fold decreased activity); Escherichia coli [Zhang 2000]
- S208C (site-directed mutagenesis, 100fold decreased activity); Escherichia coli [Zhang 2000]
- S208D (site-directed mutagenesis, inactive mutant); Escherichia coli [Zhang 2000]
- S298I (mutant Mtr1); Oryza sativa [Yamada 2008]
- S99A (constructed by PCR-based random mutagenesis and complementation analysis, insensitive to inhibition by phenylalanine); Corynebacterium glutamicum [Hsu 2004]
- S99C (constructed by PCR-based random mutagenesis and complementation analysis, insensitive to inhibition by phenylalanine); Corynebacterium glutamicum [Hsu 2004]
- S99L (constructed by PCR-based random mutagenesis and complementation analysis, insensitive to inhibition by phenylalanine); Corynebacterium glutamicum [Hsu 2004]
- S99M (constructed by PCR-based random mutagenesis and complementation analysis, 30% reduced activity compared to the wild-type enzyme, insensitive to inhibition by phenylalanine); Corynebacterium glutamicum [Hsu 2004]
- T183A (constructed by PCR-based random mutagenesis and complementation analysis, inactive mutant); Corynebacterium glutamicum [Hsu 2004]
- T183S (constructed by PCR-based random mutagenesis and complementation analysis, highly reduced activity); Corynebacterium glutamicum [Hsu 2004]
- T183Y (constructed by PCR-based random mutagenesis and complementation analysis, inactive mutant); Corynebacterium glutamicum [Hsu 2004]
- T278A (site-directed mutagenesis, catalytically inactive mutant, but binds to substrate and inhibitor); Escherichia coli [Zhang 2000]
- T278S (site-directed mutagenesis, 100fold decreased activity); Escherichia coli [Zhang 2000]
- T278V (site-directed mutagenesis, catalytically inactive mutant, but binds to substrate and inhibitor); Escherichia coli [Zhang 2000]
- T326P (mutant harboring pheAfbr retains more than 70% of CM and PDT activities even in the presence of 200 mM L-phenylalanine, has potential in overproduction of L-phenylalanine); Escherichia coli [Zhou 2010]
- W226A (site-directed mutagenesis, nearly inactive mutant); Escherichia coli [Zhang 2000]
- W226L (site-directed mutagenesis, highly reduced activity); Escherichia coli [Zhang 2000]

Subunits:
- the enzyme consists of 3 domains: a chorismate mutase domain, a prephenate dehydratase domain, and a regulatory domain; Escherichia coli [Zhang 2000]
- x * 31000, SDS-PAGE; Streptococcus mutans [Shin 2014]
- x * 31413, ESI mass spectrometry; Methanocaldococcus jannaschii [Kleeb 2006]
- x * 31415, calculated from sequence; Methanocaldococcus jannaschii [Kleeb 2006]
- x * 39000, recombinant wild-type and mutant enzymes, SDS-PAGE; Corynebacterium glutamicum [Hsu 2004]
- x * 43100, SDS-PAGE; Escherichia coli [Zhou 2010]
- dimer; Mycobacterium tuberculosis [Prakash 2005]
- dimer (2 * 28300, SDS-PAGE); Bacillus subtilis [Riepl 1978]
- dimer (2 * 35000, low activity in absence of activators, high activity in presence of activators); Bacillus subtilis [Riepl 1979]
- dimer (2 * 35000, slightly active); Bacillus subtilis [Fischer 1987]
- dimer (2 * 40000, SDS-PAGE); Escherichia coli [Davidson 1972]
- dimer (2 * 43111, smallest native species of enzyme, calculation from nucleotide sequence); Escherichia coli [Davidson 1987]
- dimer (L-Phe binds with positive cooperativity and the binding shifts the protein from dimeric to less active tetrameric and higher oligomeric forms); Escherichia coli [Liberles 2005]
- homohexamer (6 * 66000, SDS-PAGE); Archaeoglobus fulgidus [Lim 2009]
- homohexamer (6 * 70946, calculated from sequence); Archaeoglobus fulgidus [Lim 2009]
- homohexamer (trifunctional enzyme, SDS-PAGE); Archaeoglobus fulgidus [Lim 2009]
- homotetramer (determined by small angle X-ray scattering and analytical ultracentrifugation); Mycobacterium tuberculosis [Vivan 2008]
- monomer (1 * 35000, inactive enzyme in absence of activating molecules); Bacillus subtilis [Fischer 1987]
- octamer (8 * 28300, SDS-PAGE); Bacillus subtilis [Riepl 1978]
- octamer (8 * 35000, presence of activating molecules); Bacillus subtilis [Fischer 1987, Riepl 1979]
- octamer (8 * 43111, calculation from nucleotide sequence); Escherichia coli [Davidson 1987]
- oligomer (L-Phe binds with positive cooperativity and the binding shifts the protein from dimeric to less active tetrameric and higher oligomeric forms); Escherichia coli [Liberles 2005]
- tetramer; Staphylococcus aureus [Tan 2007]
- tetramer (4 * 18000, bifunctional enzyme prephenate dehydratase-arogenate dehydratase, SDS-PAGE); Pantoea agglomerans [Xia 1991]
- tetramer (4 * 32288, calculation from nucleotide sequence); Amycolatopsis methanolica [Vrijbloed 1995]
- tetramer (4 * 34000, SDS-PAGE); Amycolatopsis methanolica [Euverink 1995]
- tetramer (L-Phe binds with positive cooperativity and the binding shifts the protein from dimeric to less active tetrameric and higher oligomeric forms); Escherichia coli [Liberles 2005]
- tetramer (in crystal and solution); Chlorobaculum tepidum [Tan 2007]

References:
[Friedrich 1976a] Friedrich, B.; Friedrich, C.G.; Schlegel, H.G. Purification and properties of chorismate mutase-prephenate dehydratase and prephenate dehydrogenase from Alcaligenes eutrophus (1976), J. Bacteriol., 126, 712-722.
[Gething 1976] Gething, M.J.; Davidson, B.E.; Dopheide, T.A.A. Chorismate mutase/prephenate dehydratase from Escherichia coli K12. 1. The effect of NaCl and its use in a new purification involving affinity chromatography on sepharosyl-phenylalanine (1976), Eur. J. Biochem., 71, 317-325.
[Ahmad 1988] Ahmad, S.; Wilson, A.T.; Jensen, R.A. Chorismate mutase: prephenate dehydratase from Acinetobacter calcoaceticus. Purification, properties and immunological cross-reactivity (1988), Eur. J. Biochem., 176, 69-79.
[Zhang 1998] Zhang, S.; Pohnert, G.; Kongsaeree, P.; Wilson, D.B.; Clardy, J.; Ganem, B. Chorismate mutase-prephenate dehydratase from Escherichia coli. Study of catalytic and regulatory domains using genetically engineered proteins (1998), J. Biol. Chem., 273, 6248-6253.
[Davidson 1987] Davidson, B.E. Chorismate mutase-prephenate dehydratase from Escherichia coli (1987), Methods Enzymol., 142, 432-439.
[Bertaux 1991] Bertaux, S.; Harrison, R.G. Purification of prephenate dehydratase from Corynebacterium glutamicum by affinity chromatography (1991), Prep. Biochem., 21, 269-275.
[Fischer 1987] Fischer, R.; Jensen, R. Prephenate dehydratase (monofunctional) (1987), Methods Enzymol., 142, 507-512.
[Bode 1985] Bode, R.; Melo, C.; Birnbaum, D. Regulation of chorismate mutase, prephenate dehydrogenase and prephenate dehydratase of Candida maltosa (1985), J. Basic Microbiol., 25, 291-298.
[Krauss 1980] Krauss, G.; Suessmuth, R.; Lingens, F. [A prephenate dehydratase from Flavobacterium devorans stimulated by aromatic amino acids (author s transl) (1980), Hoppe-Seyler's Z. Physiol. Chem., 361, 809-818.
[Riepl 1979] Riepl, R.G.; Glover, G.I. Regulation and state of aggregation of Bacillus subtilis prephenate dehydratase in the presence of allosteric effectors (1979), J. Biol. Chem., 254, 10321-10328.
[Riepl 1978] Riepl, R.G.; Glover, G.I. Purification of Prephenate dehydratase from Bacillus subtilis (1978), Arch. Biochem. Biophys., 191, 192-197.
[Friedrich 1976b] Friedrich, C.G.; Friedrich, B.; Schlegel, H.G. Regulation of Chorismate mutase-prephenate dehydratase and prephenate dehydrogenase from alcaligenes eutrophus (1976), J. Bacteriol., 126, 723-732.
[Hagino 1974] Hagino, H.; Nakayama, K. Regulatory properties of prephenate dehydrogenase and prephenate dehydratase from Corynebacterium glutamicum (1974), Agric. Biol. Chem., 38, 2367-2376.
[Dopheide 1972] Dopheide, T.A.A.; Crewther, P.; Davidson, B.E. Chorismate mutase-prephenate dehydratase from Escherichia coli K-12. II. Kinetic properties (1972), J. Biol. Chem., 247, 4447-4452.
[Davidson 1972] Davidson, B.E.; Blackburn, E.H.; Dopheide, T.A.A. Chorismate mutase-prephenate dehydratase from Escherichia coli K-12. I. Purification, molecular weight, and amino acid composition (1972), J. Biol. Chem., 247, 4441-4446.
[Schmit 1970] Schmit, J.C.; Artz, S.W.; Zalkin, H. Chorismate mutase-prephenate dehydratase. Evidence for distinct catalytic and regulatory sites (1970), J. Biol. Chem., 245, 4019-4027.
[Cerutti 1965] Cerutti, P.; Guroff, G. Enzymatic formation of phenylpyruvic acid in Pseudomonas sp. (ATCC11299a) and its regulation (1965), J. Biol. Chem., 240, 3034-3038.
[Xia 1991] Xia, T.; Ahmad, S.; Zhao, G.; Jensen, R.A. A single cyclohexadienyl dehydratase specifies the prephenate dehydratase and arogenate dehydratase components of one of two independent pathways to L-phenylalanine in Erwinia herbicola (1991), Arch. Biochem. Biophys., 286, 461-465.
[Nelms 1992] Nelms, J.; Edwards, R.M.; Warwick, J.; Fotheringham, I. Novel mutations in the pheA gene of Escherichia coli K-12 which result in highly feedback inhibition-resistant variants of chorismate mutase/prephenate dehydratase (1992), Appl. Environ. Microbiol., 58, 2592-2598.
[Vrijbloed 1995] Vrijbloed, J.W.; Hylckama Vlieg, J.; Put, J.; Hessels, G.I.; Dijkhuizen, L. Molecular cloning with a pMEA300-derived shuttle vector and characterization of the Amycolatopsis methanolica prephenate dehydratase gene (1995), J. Bacteriol., 177, 6666-6669.
[Euverink 1995] Euverink, G.J.W.; Wolters, D.J.; Dijkhuizen, L. Prephenate dehydratase of the actinomycete Amycolatopsis methanolica: purification and characterization of wild-type and deregulated mutant proteins (1995), Biochem. J., 308, 313-320.
[Hsu 2004] Hsu, S.K.; Lin, L.L.; Lo, H.H.; Hsu, W.H. Mutational analysis of feedback inhibition and catalytic sites of prephenate dehydratase from Corynebacterium glutamicum (2004), Arch. Microbiol., 181, 237-244.
[Zhang 2000] Zhang, S.; Wilson, D.B.; Ganem, B. Probing the catalytic mechanism of prephenate dehydratase by site-directed mutagenesis of the Escherichia coli P-protein dehydratase domain (2000), Biochemistry, 39, 4722-4728.
[Liberles 2005] Liberles, J.S.; Thorolfsson, M.; Martinez, A. Allosteric mechanisms in ACT domain containing enzymes involved in amino acid metabolism (2005), Amino Acids, 28, 1-12.
[Prakash 2005] Prakash, P.; Pathak, N.; Hasnain, S.E. pheA (Rv3838c) of Mycobacterium tuberculosis encodes an allosterically regulated monofunctional prephenate dehydratase that requires both catalytic and regulatory domains for optimum activity (2005), J. Biol. Chem., 280, 20666-20671.
[Kleeb 2006] Kleeb, A.C.; Kast, P.; Hilvert, D. A monofunctional and thermostable prephenate dehydratase from the archaeon Methanocaldococcus jannaschii (2006), Biochemistry, 45, 14101-14110.
[Tan 2007] Tan, K.; Li, H.; Zhang, R.; Gu, M.; Clancy, S.T.; Joachimiak, A. Structures of open (R) and close (T) states of prephenate dehydratase (PDT)-implication of allosteric regulation by L-phenylalanine (2007), J. Struct. Biol., 162, 94-107.
[Warpeha 2006] Warpeha, K.M.; Lateef, S.S.; Lapik, Y.; Anderson, M.; Lee, B.S.; Kaufman, L.S. G-protein-coupled receptor 1, G-protein Galpha-subunit 1, and prephenate dehydratase 1 are required for blue light-induced production of phenylalanine in etiolated Arabidopsis (2006), Plant Physiol., 140, 844-855.
[Chavez-Bejar 2008] Chavez-Bejar, M.I.; Lara, A.R.; Lopez, H.; Hernandez-Chavez, G.; Martinez, A.; Ramirez, O.T.; Bolivar, F.; Gosset, G. Metabolic engineering of Escherichia coli for L-tyrosine production by expression of genes coding for the chorismate mutase domain of the native chorismate mutase-prephenate dehydratase and a cyclohexadienyl dehydrogenase from Zymomonas mobilis (2008), Appl. Environ. Microbiol., 74, 3284-3290.
[Lim 2009] Lim, S.; Springstead, J.R.; Yu, M.; Bartkowski, W.; Schroeder, I.; Monbouquette, H.G. Characterization of a key trifunctional enzyme for aromatic amino acid biosynthesis in Archaeoglobus fulgidus (2009), Extremophiles, 13, 191-198.
[Yamada 2008] Yamada, T.; Matsuda, F.; Kasai, K.; Fukuoka, S.; Kitamura, K.; Tozawa, Y.; Miyagawa, H.; Wakasa, K. Mutation of a rice gene encoding a phenylalanine biosynthetic enzyme results in accumulation of phenylalanine and tryptophan (2008), Plant Cell, 20, 1316-1329.
[Vivan 2008] Vivan, A.L.; Caceres, R.A.; Abrego, J.R.; Borges, J.C.; Ruggiero Neto, J.; Ramos, C.H.; de Azevedo, W.F.; Basso, L.A.; Santos, D.S. Structural studies of prephenate dehydratase from Mycobacterium tuberculosis H37Rv by SAXS, ultracentrifugation, and computational analysis (2008), Proteins, 72, 1352-1362.
[Zhou 2010] Zhou, H.; Liao, X.; Wang, T.; Du, G.; Chen, J. Enhanced l-phenylalanine biosynthesis by co-expression of pheA(fbr) and aroF(wt) (2010), Biores. Technol., 101, 4151-4156.
[Tzin 2009] Tzin, V.; Malitsky, S.; Aharoni, A.; Galili, G. Expression of a bacterial bi-functional chorismate mutase/prephenate dehydratase modulates primary and secondary metabolism associated with aromatic amino acids in Arabidopsis (2009), Plant J., 60, 156-167.
[Battilana 2009] Battilana, J.; Costantini, L.; Emanuelli, F.; Sevini, F.; Segala, C.; Moser, S.; Velasco, R.; Versini, G.; Stella Grando, M. The 1-deoxy-D: -xylulose 5-phosphate synthase gene co-localizes with a major QTL affecting monoterpene content in grapevine (2009), Theor. Appl. Genet., 118, 653-669.
[Sharma 2011] Sharma, V.; Joshi, R.; Gulati, A. Seasonal clonal variations and effects of stresses on quality chemicals and prephenate dehydratase enzyme activity in tea (Camellia sinensis) (2011), Eur. Food Res. Technol., 232, 307-317.
[Porat 2004] Porat, I.; Waters, B.W.; Teng, Q.; Whitman, W.B. Two biosynthetic pathways for aromatic amino acids in the archaeon Methanococcus maripaludis (2004), J. Bacteriol., 186, 4940-4950.
[Shin 2014] Shin, M.H.; Ku, H.K.; Song, J.S.; Choi, S.; Son, S.Y.; Kim, H.D.; Kim, S.K.; Park, I.Y.; Lee, S.J. X-ray structure of prephenate dehydratase from Streptococcus mutans (2014), J. Microbiol., 52, 490-495.
[Wu 2018] Wu, W.B.; Guo, X.L.; Zhang, M.L.; Huang, Q.G.; Qi, F.; Huang, J.Z. Enhancement of L-phenylalanine production in Escherichia coli by heterologous expression of Vitreoscilla hemoglobin (2018), Biotechnol. Appl. Biochem., 65, 476-483 .
[El-Azaz 2016] El-Azaz, J.; de la Torre, F.; Avila, C.; Canovas, F.M. Identification of a small protein domain present in all plant lineages that confers high prephenate dehydratase activity (2016), Plant J., 87, 215-229 .